SIM1 (SGD:S000001385)
GO-CAM causal activity model. Organism: Saccharomyces cerevisiae S288C.

Annotated activities:
- SIM1 has no recorded molecular function [no data found: GO_REF:0000015]
- SIM1 acts in fungal-type cell wall organization [mutant phenotype: PMID 15972461]
Other statements:
- SIM1 (located in endoplasmic reticulum) [high throughput direct assay: PMID 26928762]
- SIM1 (located in fungal-type cell wall) [direct assay: PMID 11958935]